MNXR154050: Transport of 5, 6-Dihydrouracil, Sodium Symport

Reaction: Na(+) [side 1] + 5,6-dihydrouracil [side 1] = Na(+) [side 2] + 5,6-dihydrouracil [side 2]
Mass and charge balanced. Transport between compartments.
Compounds:
- Na(+) (MNXM27; chebi:29101), Na, charge 1, SMILES [Na+]
- 5,6-dihydrouracil (MNXM506; chebi:15901), C4H6N2O2, charge 0, SMILES O=C1CCNC(=O)N1

The same reaction in each source database:
- BiGG 56DURAt (Transport of 5, 6-Dihydrouracil, Sodium Symport): Sodium [extracellular] + 5,6-dihydrouracil [extracellular] = 5,6-dihydrouracil [cytosol] + Sodium [cytosol]
- VMH 56DURAt: Sodium [cytosol] + 5,6-dihydrouracil [cytosol] => Sodium [extracellular] + 5,6-dihydrouracil [extracellular]
